MNXR194400: reaction in the MetaNetX namespace

Reaction: reduced [NADPH--hemoprotein reductase] (MNXM1090405) + testosterone (MNXM1363892) + O2 (MNXM735438) = oxidized [NADPH--hemoprotein reductase] (MNXM1090406) + 2alpha,17beta-dihydroxyandrost-4-en-3-one (MNXM481864) + H2O (WATER)
Not balanced or not checked.
Compounds:
- reduced [NADPH--hemoprotein reductase] (MNXM1090405; rheaG:11964)
- testosterone (MNXM1363892; chebi:17347), C19H28O2, charge 0, SMILES C[C@]12CC[C@H]3[C@@H](CCC4=CC(=O)CC[C@@]43C)[C@@H]1CC[C@@H]2O
- O2 (MNXM735438; chebi:15379), O2, charge 0, SMILES O=O
- oxidized [NADPH--hemoprotein reductase] (MNXM1090406; rheaG:11965)
- 2alpha,17beta-dihydroxyandrost-4-en-3-one (MNXM481864; chebi:83025), C19H28O3, charge 0, SMILES C[C@]12CC[C@H]3[C@@H](CCC4=CC(=O)[C@H](O)C[C@@]43C)[C@@H]1CC[C@@H]2O
- H2O (WATER; mnx:WATER), H2O, charge 0, SMILES [H]O[H]

The same reaction in each source database:
- Rhea 65276: testosterone + reduced [NADPH--hemoprotein reductase] + O2 = 2alpha,17beta-dihydroxyandrost-4-en-3-one + oxidized [NADPH--hemoprotein reductase] + H2O + H(+)
